epigallocatechin gallate (part 5 of 12)
Homo sapiens, Comparative Toxicogenomics Database, MeSH C045651

- [potassium chromate(VI) co-treated with epigallocatechin gallate] results in decreased expression of H1-0 mRNA (PMID 22079256)
- [potassium chromate(VI) co-treated with epigallocatechin gallate] results in decreased expression of H1-1 mRNA (PMID 22079256)
- [potassium chromate(VI) co-treated with epigallocatechin gallate] results in decreased expression of H1-2 mRNA (PMID 22079256)
- [potassium chromate(VI) co-treated with epigallocatechin gallate] results in decreased expression of H1-3 mRNA (PMID 22079256)
- [potassium chromate(VI) co-treated with epigallocatechin gallate] results in decreased expression of H1-5 mRNA (PMID 22079256)
- [potassium chromate(VI) co-treated with epigallocatechin gallate] results in decreased expression of H2AC21 mRNA (PMID 22079256)
- [potassium chromate(VI) co-treated with epigallocatechin gallate] results in decreased expression of H2AC6 mRNA (PMID 22079256)
- [potassium chromate(VI) co-treated with epigallocatechin gallate] results in decreased expression of H2BC14 mRNA (PMID 22079256)
- [potassium chromate(VI) co-treated with epigallocatechin gallate] results in decreased expression of H2BC9 mRNA (PMID 22079256)
- [potassium chromate(VI) co-treated with epigallocatechin gallate] results in decreased expression of HACD4 mRNA (PMID 22079256)
- [potassium chromate(VI) co-treated with epigallocatechin gallate] results in increased expression of HAPLN3 mRNA (PMID 22079256)
- [potassium chromate(VI) co-treated with epigallocatechin gallate] results in increased expression of HAPSTR1 mRNA (PMID 22079256)
- epigallocatechin gallate inhibits the reaction [sodium arsenite results in increased expression of HAT1 mRNA] (PMID 38146662)
- [potassium chromate(VI) co-treated with epigallocatechin gallate] results in decreased expression of HAUS1 mRNA (PMID 22079256)
- epigallocatechin gallate affects the reaction [Sodium Chloride results in increased expression of HBEGF mRNA] (PMID 26800359)
- [potassium chromate(VI) co-treated with epigallocatechin gallate] results in increased expression of HBEGF mRNA (PMID 22079256)
- epigallocatechin gallate inhibits the reaction [sodium arsenite affects the expression of HDAC1 protein] (PMID 38146662)
- epigallocatechin gallate inhibits the reaction [sodium arsenite results in increased expression of HDAC1 mRNA] (PMID 38146662)
- [potassium chromate(VI) co-treated with epigallocatechin gallate] results in decreased expression of HDAC8 mRNA (PMID 22079256)
- [potassium chromate(VI) co-treated with epigallocatechin gallate] results in decreased expression of HEATR3 mRNA (PMID 22079256)
- [potassium chromate(VI) co-treated with epigallocatechin gallate] results in decreased expression of HEATR5A mRNA (PMID 22079256)
- [potassium chromate(VI) co-treated with epigallocatechin gallate] results in decreased expression of HEATR5B mRNA (PMID 22079256)
- [potassium chromate(VI) co-treated with epigallocatechin gallate] results in decreased expression of HEATR6 mRNA (PMID 22079256)
- [potassium chromate(VI) co-treated with epigallocatechin gallate] results in increased expression of HECA mRNA (PMID 22079256)
- [potassium chromate(VI) co-treated with epigallocatechin gallate] results in decreased expression of HEG1 mRNA (PMID 22079256)
- [potassium chromate(VI) co-treated with epigallocatechin gallate] results in decreased expression of HEMK1 mRNA (PMID 22079256)
- [potassium chromate(VI) co-treated with epigallocatechin gallate] results in decreased expression of HERC1 mRNA (PMID 22079256)
- [potassium chromate(VI) co-treated with epigallocatechin gallate] results in decreased expression of HERC4 mRNA (PMID 22079256)
- [potassium chromate(VI) co-treated with epigallocatechin gallate] results in decreased expression of HERC6 mRNA (PMID 22079256)
- [potassium chromate(VI) co-treated with epigallocatechin gallate] results in decreased expression of HERPUD2 mRNA (PMID 22079256)
- [potassium chromate(VI) co-treated with epigallocatechin gallate] results in increased expression of HES1 mRNA (PMID 22079256)
- [potassium chromate(VI) co-treated with epigallocatechin gallate] results in increased expression of HEXIM1 mRNA (PMID 22079256)
- epigallocatechin gallate inhibits the reaction [HGF protein results in increased phosphorylation of MAPK1 protein] (PMID 19244381)
- epigallocatechin gallate inhibits the reaction [HGF protein results in increased phosphorylation of MAPK3 protein] (PMID 19244381)
- epigallocatechin gallate inhibits the reaction [HGF protein results in increased phosphorylation of MET protein] (PMID 19244381)
- [potassium chromate(VI) co-treated with epigallocatechin gallate] results in decreased expression of HGSNAT mRNA (PMID 22079256)
- [potassium chromate(VI) co-treated with epigallocatechin gallate] results in increased expression of HHEX mRNA (PMID 22079256)
- [potassium chromate(VI) co-treated with epigallocatechin gallate] results in decreased expression of HIBCH mRNA (PMID 22079256)
- epigallocatechin gallate promotes the reaction [Warfarin inhibits the reaction [Hydrogen Peroxide results in increased expression of HIF1A protein]] (PMID 36162953)
- epigallocatechin gallate results in decreased hydroxylation of and results in decreased degradation of HIF1A protein (PMID 16005427)
- epigallocatechin gallate results in increased expression of and results in increased activity of HIF1A protein (PMID 16005427)
- [potassium chromate(VI) co-treated with epigallocatechin gallate] results in decreased expression of HIF1AN mRNA (PMID 22079256)
- [potassium chromate(VI) co-treated with epigallocatechin gallate] results in decreased expression of HIKESHI mRNA (PMID 22079256)
- [potassium chromate(VI) co-treated with epigallocatechin gallate] results in decreased expression of HIP1 mRNA (PMID 22079256)
- [potassium chromate(VI) co-treated with epigallocatechin gallate] results in decreased expression of HIVEP1 mRNA (PMID 22079256)
- [potassium chromate(VI) co-treated with epigallocatechin gallate] results in decreased expression of HIVEP2 mRNA (PMID 22079256)
- [potassium chromate(VI) co-treated with epigallocatechin gallate] results in increased expression of HK2 mRNA (PMID 22079256)
- [potassium chromate(VI) co-treated with epigallocatechin gallate] results in decreased expression of HLCS mRNA (PMID 22079256)
- [potassium chromate(VI) co-treated with epigallocatechin gallate] results in decreased expression of HLTF mRNA (PMID 22079256)
- [potassium chromate(VI) co-treated with epigallocatechin gallate] results in increased expression of HMGA1 mRNA (PMID 22079256)
- [potassium chromate(VI) co-treated with epigallocatechin gallate] results in increased expression of HMGB1 mRNA (PMID 22079256)
- [potassium chromate(VI) co-treated with epigallocatechin gallate] results in decreased expression of HMGCS1 mRNA (PMID 22079256)
- [potassium chromate(VI) co-treated with epigallocatechin gallate] results in decreased expression of HMGN3 mRNA (PMID 22079256)
- [potassium chromate(VI) co-treated with epigallocatechin gallate] results in decreased expression of HMMR mRNA (PMID 22079256)
- epigallocatechin gallate promotes the reaction [arsenite results in increased expression of HMOX1 protein] (PMID 29572906)
- [Gallic Acid co-treated with gallocatechol co-treated with epigallocatechin gallate co-treated with epicatechin gallate] results in increased expression of HMOX1 protein (PMID 29061316)
- [potassium chromate(VI) co-treated with epigallocatechin gallate] results in decreased expression of HMOX2 mRNA (PMID 22079256)
- [potassium chromate(VI) co-treated with epigallocatechin gallate] results in increased expression of HMX3 mRNA (PMID 22079256)
- [potassium chromate(VI) co-treated with epigallocatechin gallate] results in increased expression of HNRNPH1 mRNA (PMID 22079256)
- [potassium chromate(VI) co-treated with epigallocatechin gallate] results in decreased expression of HOMER1 mRNA (PMID 22079256)
- [potassium chromate(VI) co-treated with epigallocatechin gallate] results in increased expression of HOXB9 mRNA (PMID 22079256)
- [potassium chromate(VI) co-treated with epigallocatechin gallate] results in decreased expression of HPF1 mRNA (PMID 22079256)
- [potassium chromate(VI) co-treated with epigallocatechin gallate] results in decreased expression of HPS3 mRNA (PMID 22079256)
- [potassium chromate(VI) co-treated with epigallocatechin gallate] results in decreased expression of HPS5 mRNA (PMID 22079256)
- [potassium chromate(VI) co-treated with epigallocatechin gallate] results in decreased expression of HSD17B7P2 mRNA (PMID 22079256)
- [potassium chromate(VI) co-treated with epigallocatechin gallate] results in decreased expression of HSDL2 mRNA (PMID 22079256)
- [potassium chromate(VI) co-treated with epigallocatechin gallate] results in decreased expression of HSPA4L mRNA (PMID 22079256)
- [potassium chromate(VI) co-treated with epigallocatechin gallate] results in decreased expression of HTATIP2 mRNA (PMID 22079256)
- [potassium chromate(VI) co-treated with epigallocatechin gallate] results in decreased expression of HTR1D mRNA (PMID 22079256)
- [potassium chromate(VI) co-treated with epigallocatechin gallate] results in decreased expression of HTRA2 mRNA (PMID 22079256)
- [potassium chromate(VI) co-treated with epigallocatechin gallate] results in decreased expression of HYLS1 mRNA (PMID 22079256)
- [potassium chromate(VI) co-treated with epigallocatechin gallate] results in decreased expression of IBTK mRNA (PMID 22079256)
- [potassium chromate(VI) co-treated with epigallocatechin gallate] results in decreased expression of ICOSLG mRNA (PMID 22079256)
- [potassium chromate(VI) co-treated with epigallocatechin gallate] results in decreased expression of IDE mRNA (PMID 22079256)
- [potassium chromate(VI) co-treated with epigallocatechin gallate] results in increased expression of IDI2-AS1 mRNA (PMID 22079256)
- [potassium chromate(VI) co-treated with epigallocatechin gallate] results in increased expression of IER2 mRNA (PMID 22079256)
- [potassium chromate(VI) co-treated with epigallocatechin gallate] results in decreased expression of IFIH1 mRNA (PMID 22079256)
- [potassium chromate(VI) co-treated with epigallocatechin gallate] results in decreased expression of IFIT1 mRNA (PMID 22079256)
- [potassium chromate(VI) co-treated with epigallocatechin gallate] results in decreased expression of IFIT3 mRNA (PMID 22079256)
- [potassium chromate(VI) co-treated with epigallocatechin gallate] results in decreased expression of IFIT5 mRNA (PMID 22079256)
- [potassium chromate(VI) co-treated with epigallocatechin gallate] results in increased expression of IFNLR1 mRNA (PMID 22079256)
- [potassium chromate(VI) co-treated with epigallocatechin gallate] results in decreased expression of IFT46 mRNA (PMID 22079256)
- [potassium chromate(VI) co-treated with epigallocatechin gallate] results in decreased expression of IFT70B mRNA (PMID 22079256)
- [potassium chromate(VI) co-treated with epigallocatechin gallate] results in decreased expression of IFT74 mRNA (PMID 22079256)
- [potassium chromate(VI) co-treated with epigallocatechin gallate] results in decreased expression of IFT80 mRNA (PMID 22079256)
- [potassium chromate(VI) co-treated with epigallocatechin gallate] results in decreased expression of IFT81 mRNA (PMID 22079256)
- [potassium chromate(VI) co-treated with epigallocatechin gallate] results in decreased expression of IFT88 mRNA (PMID 22079256)
- [potassium chromate(VI) co-treated with epigallocatechin gallate] results in decreased expression of IGF1R mRNA (PMID 22079256)
- [potassium chromate(VI) co-treated with epigallocatechin gallate] results in decreased expression of IGF2BP3 mRNA (PMID 22079256)
- [potassium chromate(VI) co-treated with epigallocatechin gallate] results in decreased expression of IKBKB mRNA (PMID 22079256)
- [potassium chromate(VI) co-treated with epigallocatechin gallate] results in decreased expression of IKBKG mRNA (PMID 22079256)
- [potassium chromate(VI) co-treated with epigallocatechin gallate] results in decreased expression of IKZF2 mRNA (PMID 22079256)
- [potassium chromate(VI) co-treated with epigallocatechin gallate] results in decreased expression of IL10RB mRNA (PMID 22079256)
- [potassium chromate(VI) co-treated with epigallocatechin gallate] results in increased expression of IL11 mRNA (PMID 22079256)
- [potassium chromate(VI) co-treated with epigallocatechin gallate] results in decreased expression of IL1A mRNA (PMID 22079256)
- [epigallocatechin gallate co-treated with gallocatechol co-treated with epicatechin gallate co-treated with Catechin analog] inhibits the reaction [Lipopolysaccharides results in increased secretion of IL1B protein] (PMID 26187476)
- epigallocatechin gallate inhibits the reaction [bisphenol A affects the expression of IL1B mRNA] (PMID 35439536)
- epigallocatechin gallate inhibits the reaction [Glucose results in increased expression of IL1B mRNA] (PMID 19557821)
- epigallocatechin gallate inhibits the reaction [Glucose results in increased expression of IL1B protein] (PMID 19557821)
- epigallocatechin gallate inhibits the reaction [Paraquat results in increased expression of and results in increased secretion of IL1B protein] (PMID 27890776)
- [Sulindac co-treated with epigallocatechin gallate] results in decreased expression of IL1B mRNA (PMID 12628509)
- [potassium chromate(VI) co-treated with epigallocatechin gallate] results in decreased expression of IL1R1 mRNA (PMID 22079256)
- epigallocatechin gallate results in decreased expression of and results in decreased secretion of IL2 protein (PMID 19761891)
- [potassium chromate(VI) co-treated with epigallocatechin gallate] results in increased expression of IL27RA mRNA (PMID 22079256)
- [epigallocatechin gallate co-treated with gallocatechol co-treated with epicatechin gallate co-treated with Catechin analog] inhibits the reaction [Lipopolysaccharides results in increased secretion of IL6 protein] (PMID 26187476)
- epigallocatechin gallate inhibits the reaction [IL6 protein results in increased expression of MT1X mRNA] (PMID 20471814)
- epigallocatechin gallate inhibits the reaction [IL6 protein results in increased expression of MT2A mRNA] (PMID 20471814)
- epigallocatechin gallate inhibits the reaction [IL6 protein results in increased expression of SLC39A14 mRNA] (PMID 20471814)
- epigallocatechin gallate inhibits the reaction [Lipopolysaccharides results in increased expression of IL6 mRNA] (PMID 18209571)
- epigallocatechin gallate inhibits the reaction [Lipopolysaccharides results in increased secretion of IL6 protein] (PMID 26187476)
- epigallocatechin gallate inhibits the reaction [Paraquat results in increased expression of and results in increased secretion of IL6 protein] (PMID 27890776)
- [potassium chromate(VI) co-treated with epigallocatechin gallate] results in decreased expression of IL6 mRNA (PMID 22079256)
- [potassium chromate(VI) co-treated with epigallocatechin gallate] results in decreased expression of IL7 mRNA (PMID 22079256)
- [potassium chromate(VI) co-treated with epigallocatechin gallate] results in decreased expression of IL7R mRNA (PMID 22079256)
- [potassium chromate(VI) co-treated with epigallocatechin gallate] results in decreased expression of IMMP1L mRNA (PMID 22079256)
- [potassium chromate(VI) co-treated with epigallocatechin gallate] results in increased expression of IMPG2 mRNA (PMID 22079256)
- [potassium chromate(VI) co-treated with epigallocatechin gallate] results in decreased expression of INPP5A mRNA (PMID 22079256)
- [potassium chromate(VI) co-treated with epigallocatechin gallate] results in decreased expression of INSIG1 mRNA (PMID 22079256)
- [potassium chromate(VI) co-treated with epigallocatechin gallate] results in decreased expression of INTS10 mRNA (PMID 22079256)
- [potassium chromate(VI) co-treated with epigallocatechin gallate] results in decreased expression of INTS8 mRNA (PMID 22079256)
- [potassium chromate(VI) co-treated with epigallocatechin gallate] results in decreased expression of INTS9 mRNA (PMID 22079256)
- [potassium chromate(VI) co-treated with epigallocatechin gallate] results in decreased expression of INTU mRNA (PMID 22079256)
- [potassium chromate(VI) co-treated with epigallocatechin gallate] results in decreased expression of INVS mRNA (PMID 22079256)
- [potassium chromate(VI) co-treated with epigallocatechin gallate] results in increased expression of IP6K2 mRNA (PMID 22079256)
- [potassium chromate(VI) co-treated with epigallocatechin gallate] results in decreased expression of IPO11 mRNA (PMID 22079256)
- [potassium chromate(VI) co-treated with epigallocatechin gallate] results in decreased expression of IRAK1BP1 mRNA (PMID 22079256)
- [potassium chromate(VI) co-treated with epigallocatechin gallate] results in decreased expression of IRAK3 mRNA (PMID 22079256)
- [potassium chromate(VI) co-treated with epigallocatechin gallate] results in decreased expression of IREB2 mRNA (PMID 22079256)
- [potassium chromate(VI) co-treated with epigallocatechin gallate] results in decreased expression of IRF2 mRNA (PMID 22079256)
- [potassium chromate(VI) co-treated with epigallocatechin gallate] results in increased expression of IRS2 mRNA (PMID 22079256)
- [potassium chromate(VI) co-treated with epigallocatechin gallate] results in decreased expression of ISCA2 mRNA (PMID 22079256)
- [potassium chromate(VI) co-treated with epigallocatechin gallate] results in increased expression of ISL2 mRNA (PMID 22079256)
- [potassium chromate(VI) co-treated with epigallocatechin gallate] results in decreased expression of ITCH mRNA (PMID 22079256)
- [potassium chromate(VI) co-treated with epigallocatechin gallate] results in decreased expression of ITGA4 mRNA (PMID 22079256)
- [potassium chromate(VI) co-treated with epigallocatechin gallate] results in decreased expression of ITGA6 mRNA (PMID 22079256)
- [potassium chromate(VI) co-treated with epigallocatechin gallate] results in increased expression of ITGB1BP2 mRNA (PMID 22079256)
- [potassium chromate(VI) co-treated with epigallocatechin gallate] results in decreased expression of ITGB3BP mRNA (PMID 22079256)
- [Sulindac co-treated with epigallocatechin gallate] results in decreased expression of ITGB4 mRNA (PMID 12628509)
- [potassium chromate(VI) co-treated with epigallocatechin gallate] results in decreased expression of ITPR2 mRNA (PMID 22079256)
- [potassium chromate(VI) co-treated with epigallocatechin gallate] results in increased expression of ITPRIP mRNA (PMID 22079256)
- [potassium chromate(VI) co-treated with epigallocatechin gallate] results in decreased expression of ITSN1 mRNA (PMID 22079256)
- [potassium chromate(VI) co-treated with epigallocatechin gallate] results in decreased expression of IWS1 mRNA (PMID 22079256)
- [potassium chromate(VI) co-treated with epigallocatechin gallate] results in decreased expression of JAK2 mRNA (PMID 22079256)
- [potassium chromate(VI) co-treated with epigallocatechin gallate] results in decreased expression of JARID2 mRNA (PMID 22079256)
- epigallocatechin gallate inhibits the reaction [Particulate Matter results in increased phosphorylation of JUN protein] (PMID 31252129)
- [potassium chromate(VI) co-treated with epigallocatechin gallate] results in decreased expression of KANK1 mRNA (PMID 22079256)
- [potassium chromate(VI) co-treated with epigallocatechin gallate] results in increased expression of KANSL2 mRNA (PMID 22079256)
- [potassium chromate(VI) co-treated with epigallocatechin gallate] results in decreased expression of KAT14 mRNA (PMID 22079256)
- [potassium chromate(VI) co-treated with epigallocatechin gallate] results in decreased expression of KAT2B mRNA (PMID 22079256)
- [potassium chromate(VI) co-treated with epigallocatechin gallate] results in decreased expression of KAT5 mRNA (PMID 22079256)
- [potassium chromate(VI) co-treated with epigallocatechin gallate] results in decreased expression of KAT6B mRNA (PMID 22079256)
- [potassium chromate(VI) co-treated with epigallocatechin gallate] results in decreased expression of KATNAL1 mRNA (PMID 22079256)
- [potassium chromate(VI) co-treated with epigallocatechin gallate] results in decreased expression of KATNBL1 mRNA (PMID 22079256)
- [potassium chromate(VI) co-treated with epigallocatechin gallate] results in decreased expression of KATNIP mRNA (PMID 22079256)
- [potassium chromate(VI) co-treated with epigallocatechin gallate] results in decreased expression of KAZN mRNA (PMID 22079256)
- [potassium chromate(VI) co-treated with epigallocatechin gallate] results in increased expression of KBTBD2 mRNA (PMID 22079256)
- [potassium chromate(VI) co-treated with epigallocatechin gallate] results in decreased expression of KCNMB4 mRNA (PMID 22079256)
- [potassium chromate(VI) co-treated with epigallocatechin gallate] results in increased expression of KCTD10 mRNA (PMID 22079256)
- [potassium chromate(VI) co-treated with epigallocatechin gallate] results in decreased expression of KCTD16 mRNA (PMID 22079256)
- [potassium chromate(VI) co-treated with epigallocatechin gallate] results in decreased expression of KDELR3 mRNA (PMID 22079256)
- [potassium chromate(VI) co-treated with epigallocatechin gallate] results in decreased expression of KDM4C mRNA (PMID 22079256)
- epigallocatechin gallate promotes the reaction [arsenite results in increased expression of KEAP1 mRNA] (PMID 29572906)
- [potassium chromate(VI) co-treated with epigallocatechin gallate] results in increased expression of KHDC4 mRNA (PMID 22079256)
- [potassium chromate(VI) co-treated with epigallocatechin gallate] results in decreased expression of KHK mRNA (PMID 22079256)
- [potassium chromate(VI) co-treated with epigallocatechin gallate] results in decreased expression of KIAA0586 mRNA (PMID 22079256)
- [potassium chromate(VI) co-treated with epigallocatechin gallate] results in decreased expression of KIAA1328 mRNA (PMID 22079256)
- [potassium chromate(VI) co-treated with epigallocatechin gallate] results in decreased expression of KIF13A mRNA (PMID 22079256)
- [potassium chromate(VI) co-treated with epigallocatechin gallate] results in decreased expression of KIF14 mRNA (PMID 22079256)
- [potassium chromate(VI) co-treated with epigallocatechin gallate] results in decreased expression of KIF15 mRNA (PMID 22079256)
- [potassium chromate(VI) co-treated with epigallocatechin gallate] results in decreased expression of KIF16B mRNA (PMID 22079256)
- [potassium chromate(VI) co-treated with epigallocatechin gallate] results in decreased expression of KIF18A mRNA (PMID 22079256)
- [potassium chromate(VI) co-treated with epigallocatechin gallate] results in decreased expression of KIF20B mRNA (PMID 22079256)
- [potassium chromate(VI) co-treated with epigallocatechin gallate] results in decreased expression of KIF4A mRNA (PMID 22079256)
- [potassium chromate(VI) co-treated with epigallocatechin gallate] results in decreased expression of KIFAP3 mRNA (PMID 22079256)
- [potassium chromate(VI) co-treated with epigallocatechin gallate] results in decreased expression of KIT mRNA (PMID 22079256)
- [potassium chromate(VI) co-treated with epigallocatechin gallate] results in increased expression of KLF10 mRNA (PMID 22079256)
- [potassium chromate(VI) co-treated with epigallocatechin gallate] results in increased expression of KLF4 mRNA (PMID 22079256)
- [potassium chromate(VI) co-treated with epigallocatechin gallate] results in decreased expression of KLF7 mRNA (PMID 22079256)
- [potassium chromate(VI) co-treated with epigallocatechin gallate] results in decreased expression of KLHDC2 mRNA (PMID 22079256)
- [potassium chromate(VI) co-treated with epigallocatechin gallate] results in decreased expression of KLHDC3 mRNA (PMID 22079256)
- [potassium chromate(VI) co-treated with epigallocatechin gallate] results in decreased expression of KLHL12 mRNA (PMID 22079256)
- [potassium chromate(VI) co-treated with epigallocatechin gallate] results in increased expression of KLHL15 mRNA (PMID 22079256)
- [potassium chromate(VI) co-treated with epigallocatechin gallate] results in increased expression of KLHL18 mRNA (PMID 22079256)
- [potassium chromate(VI) co-treated with epigallocatechin gallate] results in decreased expression of KLHL20 mRNA (PMID 22079256)
- [potassium chromate(VI) co-treated with epigallocatechin gallate] results in increased expression of KLHL21 mRNA (PMID 22079256)
- [potassium chromate(VI) co-treated with epigallocatechin gallate] results in increased expression of KLHL26 mRNA (PMID 22079256)
- [potassium chromate(VI) co-treated with epigallocatechin gallate] results in decreased expression of KLHL9 mRNA (PMID 22079256)
- [potassium chromate(VI) co-treated with epigallocatechin gallate] results in increased expression of KLRA1 mRNA (PMID 22079256)
- [potassium chromate(VI) co-treated with epigallocatechin gallate] results in decreased expression of KMT2C mRNA (PMID 22079256)
- [potassium chromate(VI) co-treated with epigallocatechin gallate] results in decreased expression of KNSTRN mRNA (PMID 22079256)
- [potassium chromate(VI) co-treated with epigallocatechin gallate] results in decreased expression of KNTC1 mRNA (PMID 22079256)
- [potassium chromate(VI) co-treated with epigallocatechin gallate] results in decreased expression of KRIT1 mRNA (PMID 22079256)
- [potassium chromate(VI) co-treated with epigallocatechin gallate] results in decreased expression of L3MBTL3 mRNA (PMID 22079256)
- [potassium chromate(VI) co-treated with epigallocatechin gallate] results in decreased expression of LACTB mRNA (PMID 22079256)
- [potassium chromate(VI) co-treated with epigallocatechin gallate] results in decreased expression of LACTB2 mRNA (PMID 22079256)
- [potassium chromate(VI) co-treated with epigallocatechin gallate] results in decreased expression of LAMTOR2 mRNA (PMID 22079256)
- [potassium chromate(VI) co-treated with epigallocatechin gallate] results in increased expression of LATS2 mRNA (PMID 22079256)
- [potassium chromate(VI) co-treated with epigallocatechin gallate] results in decreased expression of LDAH mRNA (PMID 22079256)
- [potassium chromate(VI) co-treated with epigallocatechin gallate] results in decreased expression of LDLR mRNA (PMID 22079256)
- [potassium chromate(VI) co-treated with epigallocatechin gallate] results in decreased expression of LDLRAD3 mRNA (PMID 22079256)
- [potassium chromate(VI) co-treated with epigallocatechin gallate] results in increased expression of LEAP2 mRNA (PMID 22079256)
- [potassium chromate(VI) co-treated with epigallocatechin gallate] results in increased expression of LENG8 mRNA (PMID 22079256)
- [potassium chromate(VI) co-treated with epigallocatechin gallate] results in increased expression of LGALS3BP mRNA (PMID 22079256)
- [potassium chromate(VI) co-treated with epigallocatechin gallate] results in decreased expression of LGR4 mRNA (PMID 22079256)
- [potassium chromate(VI) co-treated with epigallocatechin gallate] results in decreased expression of LHFPL6 mRNA (PMID 22079256)
- [potassium chromate(VI) co-treated with epigallocatechin gallate] results in decreased expression of LIG3 mRNA (PMID 22079256)
- [potassium chromate(VI) co-treated with epigallocatechin gallate] results in decreased expression of LIMD1 mRNA (PMID 22079256)
- [potassium chromate(VI) co-treated with epigallocatechin gallate] results in decreased expression of LIN9 mRNA (PMID 22079256)
- [potassium chromate(VI) co-treated with epigallocatechin gallate] results in increased expression of LINC00324 mRNA (PMID 22079256)
- [potassium chromate(VI) co-treated with epigallocatechin gallate] results in increased expression of LINC02210 mRNA (PMID 22079256)
- [potassium chromate(VI) co-treated with epigallocatechin gallate] results in decreased expression of LMAN2L mRNA (PMID 22079256)
- [potassium chromate(VI) co-treated with epigallocatechin gallate] results in decreased expression of LMBR1 mRNA (PMID 22079256)
- [potassium chromate(VI) co-treated with epigallocatechin gallate] results in decreased expression of LMBRD1 mRNA (PMID 22079256)
- [potassium chromate(VI) co-treated with epigallocatechin gallate] results in decreased expression of LMNB1 mRNA (PMID 22079256)
- [potassium chromate(VI) co-treated with epigallocatechin gallate] results in decreased expression of LNPEP mRNA (PMID 22079256)
- [potassium chromate(VI) co-treated with epigallocatechin gallate] results in increased expression of LOX mRNA (PMID 22079256)
- [potassium chromate(VI) co-treated with epigallocatechin gallate] results in decreased expression of LPAR4 mRNA (PMID 22079256)
- [potassium chromate(VI) co-treated with epigallocatechin gallate] results in decreased expression of LPCAT4 mRNA (PMID 22079256)
- [potassium chromate(VI) co-treated with epigallocatechin gallate] results in decreased expression of LRBA mRNA (PMID 22079256)
